Organism: Homo sapiens

Receptors in cell-cell communication lists:
- IFNAR 1/2: listed by Kirouac 2010

Ligand: interferon, omega 1 (INFW1)